Reaction: Acetyl-CoA + 19-Hydroxytabersonine <-> Coenzyme A + 19-O-Acetyltabersonine (SABIO-RK)

Catharanthus roseus: Acyltransferases (EC 2.3.1), TAT (A0A2K8FQU5). Source: A BAHD acyltransferase catalyzing 19-O-acetylation of tabersonine derivatives in roots of Catharanthus roseus enables combinatorial synthesis of monoterpene indole alkaloids (PMID 29438577).
  - Acetyl-CoA + 19-Hydroxytabersonine => 19-O-Acetyltabersonine + Coenzyme A; tissue root; recombinant; 30 °C; concentration(unknown compound) 0.005 mg/ml, Km(19-Hydroxytabersonine) 7.8e-05 ± 4e-06 M, concentration(19-Hydroxytabersonine) 0 to 0.0005 M, kcat 13.2 ± 0.98 s^-1, kcat/Km(19-Hydroxytabersonine) 1.7e+05 M^-1 s^-1, concentration(Acetyl-CoA) 0.0005 M, Vmax 1.32e-06 ± 9e-08 M s^-1
Catharanthus roseus: Acyltransferases (EC 2.3.1), MAT (Q8GZU0). Source: A BAHD acyltransferase catalyzing 19-O-acetylation of tabersonine derivatives in roots of Catharanthus roseus enables combinatorial synthesis of monoterpene indole alkaloids (PMID 29438577).
  - 19-Hydroxytabersonine + Acetyl-CoA => Coenzyme A + 19-O-Acetyltabersonine; recombinant; 30 °C; Vmax 2.5e-07 ± 3e-08 M s^-1, kcat 0.26 ± 0.03 s^-1, concentration(Acetyl-CoA) 0.0005 M, concentration(unknown compound) 0.05 mg/ml, kcat/Km(19-Hydroxytabersonine) 6500 M^-1 s^-1, concentration(19-Hydroxytabersonine) 0 to 0.0005 M, Km(19-Hydroxytabersonine) 4e-05 ± 6e-06 M